Cyp24a1: innate immunity interactions
Curated in InnateDB. Organism: Mus musculus.

- Ncoa1 physically associates with Cyp24a1 promoter (physical association; Cyp24a1 DNA). chromatin immunoprecipitation assay, osteoblast, osteoblast, PMID 12796488
- Vdr physically associates with Cyp24a1 promoter (physical association; Cyp24a1 DNA). chromatin immunoprecipitation assay, osteoblast, osteoblast, PMID 12796488